Candidate Homo sapiens genes, from OCR of the figure and alias matching: TFG, ALK, MTOR

Caption: TFG-ALK fusion product is displayed as a t(3;2) fusion at exon 4 of TFG (blue) and exon 20 of ALK (red). The point of the fusion is indicated by the yellow triangle. The druggable ALK kinase domain resides downstream of ALK exon 20. The upregulated ALK pathway by means of fusion product is implicated in many oncogenic cellular pathways including JAK/STAT, PI3K/mTOR, and RAS/RAF.
Paper: Non-secretory multiple myeloma with unusual TFG-ALK fusion showed dramatic response to ALK inhibition. Ashiq Masood, et al. NPJ Genom Med. 2021;6:23. PMC7969947, F3
Pathway figure: Non-secretory multiple myeloma with unusual TFG-ALK fusion showed dramatic response to ALK inhibition
